A lipid-related gene of Homo sapiens (LIPID MAPS Proteome Database).

EC Number: 2.3.1.-
Summary: This gene encodes a protein that may have acetyltransferase activity and may be required for the establishment of sister chromatid cohesion during the S phase of mitosis. Mutations in this gene have been associated with Roberts syndrome. [provided by RefSeq, Jul 2008]
Disease: Roberts syndrome (RBS) [MIM
Disease: SC phocomelia syndrome (SCPS) [MIM
Function: Acetyltransferase required for the establishment of sister chromatid cohesion. Couples the processes of cohesion and DNA replication to ensure that only sister chromatids become paired together. In contrast to the structural cohesins, the deposition and establishment factors are required only during the S phase. Acetylates the cohesin component SMC3. {ECO
Similarity: Belongs to the acetyltransferase family. ECO subfamily.
Subcellular Location: Nucleus . Chromosome .
Tissue Specificity: Widely expressed in fetal tissues. In adult, it is expressed in thymus, placenta and small intestine.
Reactome pathways: Cell Cycle; Cell Cycle, Mitotic; Establishment of Sister Chromatid Cohesion; S Phase
GO function: lysine N-acetyltransferase activity, acting on acetyl phosphate as donor (IEA); metal ion binding (IEA)
GO process: chromosome segregation (IEA); double-strand break repair (IEA); hematopoietic progenitor cell differentiation (IEA); mitotic cell cycle (TAS); post-translational protein acetylation (IMP); protein localization to chromatin (IEA); regulation of DNA replication (IMP)
GO component: chromatin (IDA); chromocenter (IEA); Golgi apparatus (IDA); nuclear pericentric heterochromatin (IEA); nucleoplasm (TAS); nucleus (IDA); site of double-strand break (IEA); XY body (IEA)
Domains: N-acetyltransferase ESCO, acetyl-transferase domain; N-acetyltransferase ESCO, zinc-finger

The entry described above is ESCO2, establishment of sister chromatid cohesion N-acetyltransferase 2 (Homo sapiens).